Organism: Clostridium butyricum 5521
Source: RegPrecise 3
Regulator type: RNA regulatory element
Size: 1 genes in 1 operons
Method: comparative genomics reconstruction; positions are relative to the first gene's start codon

Regulated operons:
- metS. Element: TTTAAATGCATTGAA... at -440 (score 96). Genes: metS (CBY_2255): Methionyl-tRNA synthetase (EC 6.1.1.10).

Regulon: T-box(Met) regulon
Biological process: Amino acid metabolism
Effector: Met-tRNA
Regulator family: RF00230
Regulog: T-box(Met) - Clostridiaceae
